Possible Homo sapiens genes, matched automatically to the figure's text: CTSL, CPE, PAM

Caption: Schematic representation of IH-induced increase in adrenal medullary NPY by activation of reactive oxygen species (ROS) signaling pathway. ▴, upregulation; ppNPY, preproNPY; PC1/3, prohormone convertase 1/3; CtsL, cathepsin L; CPE, carboxypeptidase E; PAM, peptidylglycine-α-amidating monooxygenase.
Paper: Enhanced Neuropeptide Y Synthesis During Intermittent Hypoxia in the Rat Adrenal Medulla: Role of Reactive Oxygen Species–Dependent Alterations in Precursor Peptide Processing. Gayatri Raghuraman, et al. Antioxid Redox Signal. 2011 Apr 1;14(7):1179-1190. PMC3048839, F10
Pathway figure: Schematic representation of IH-induced increase in adrenal medullary NPY by activation of reactive oxygen species (ROS) signaling pathway
